Two-loop model of iADE
How Innate Immune Mechanisms Contribute to Antibody-Enhanced Viral Infections  . Sukathida Ubol, et al. Clin Vaccine Immunol. 2010 Dec;17(12):1829-1835. PMC3008185, F1

Two-loop model of iADE. Ligation of FcγR by infectious DENV-subneutralizing antibody complex induces suppression of innate immune responses by (i) upregulation of negative regulators of pathogen pattern recognition, DAK, Atg5 to Atg12, SARM, and TANK, which subsequently abolish expression of RLR and TLRs and its signaling pathway, resulting in decreased type 1 interferon and proinflammatory cytokine production, which serves to suppress interferon-mediated antiviral responses, and (ii) early activation of IL-10. IL-10 potently activates the SOCS system, suppressing the JAK/STAT signaling pathway and, in turn, the interferon-signaling pathway. IL-10 is known to promote a type Th2 cytokine response, resulting in Th2-type cytokine biasing. These two loops of suppression switch off intracellular antiviral responses in DENV-infected cells under iADE conditions, resulting in the production of high numbers of infectious virions. Tyk2, tyrosine kinase 2; ISRE, interferon-stimulated response element; OAS, 2′,5′-oligoadenylate synthase; PKR, protein kinase R; ISGs, interferon-stimulated genes; GAS, gamma interferon-activated sequence; PGE2, prostaglandin E2.

Candidate Homo sapiens genes, from OCR of the figure and alias matching: JAK2, JAK1, STAT3, STAT1, STAT2, ISG15, TRAF3, TBK1, TH
